Pathway figure: The insulin signaling pathway and the modulation of this pathway by cannabinoid receptor type 1 (CB1R)
Paper: Role of Cannabinoid Receptor Type 1 in Insulin Resistance and Its Biological Implications. Arulkumar Nagappan, et al. Int J Mol Sci. 2019 May;20(9):2109. PMC6540410, F1
Candidate Homo sapiens genes, from OCR of the figure and alias matching: AKT1, AKT2, AKT3, MAPK3, MAPK1, IRS1, PIK3CG, PIK3CB, MAPK14, PDK1, MAPK12, RICTOR, MTOR, MLST8, MAPK13, MAPK8, MAPKAP1, MAPK9, MAPK10, PIK3R5, PIK3R6, PIK3CA, PIK3R4, MAPK11, PIK3R3, PIK3CD

Caption: Schematic representation of the insulin signaling pathway and the modulation of this pathway by cannabinoid receptor type 1 (CB1R). The binding of insulin to the insulin receptor triggers a signaling cascade, which involves tyrosine phosphorylation of insulin receptor substrate 1 (IRS1) and the activation of phosphatidylinositol 3-kinase (PI3K). This leads to an increase in the level of phosphatidylinositol-3,4,5-trisphosphate, which recruits Akt to the plasma membrane alongside phosphatidylinositol-dependent kinase 1 (PDK1). In this cascade, Akt is phosphorylated at Thr308 by PDK1 and at Ser473 by mammalian target of rapamycin complex 2 (mTORC2). The activated CB1R mediates the activation of extracellular regulated kinase (ERK) and p38 mitogen-activated protein kinase (MAPK), which subsequently inhibits the Ser 307 phosphorylation of IRS1. Activated CB1R is also believed to inhibit the activation of mTORC2, thereby preventing the Ser473 phosphorylation of Akt.
